zinT
Escherichia coli K-12 MG1655, RegulonDB 14.5

Location: 2041375-2042025, forward strand
Promoter sequences: the transcription start is the capital letter

Genes in order:
1. zinT (b1973): metal-binding protein ZinT

Transcription units:
- zinT, from promoter zinTp (sigma70), start -29 from zinT, sequence tgctctcgtttcctaagagttgttgcattttgctatatgttacaatataacattacacatCatatacattaactctggagg; activated by OxyR, [2Fe-2S] cluster, SoxS; repressed by Zur-Zn2+. Strong evidence, PMID 12480884, 32385082.
